A compound

Properties:
Formula: C34H36O7
Exact mass: 556.2461
Mol weight: 556.64

Classification:
Phytochemical compounds > Terpenoids > Diterpenoids (C20) > Others

This compound is Ingenol 3,20-dibenzoate.
KEGG compound C09113

Cross-references:
CAS: 59086-90-7
PubChem: 11305
KNApSAcK: C00003440
NIKKAJI: J768.462B
